Candidate Homo sapiens genes, from OCR of the figure and alias matching: CXCL12, CXCR4, NOTCH1, RBPJ, MTOR

Caption: Model of the mechanism of Notch1 signaling and CXCL12/CXCR4 axis in GICs self-renewal, invasion and tumor growth. CXCR4 positive glioma cells, usually expressed Notch1 both and dispersed in the periphery of the tumorsphere. Notch1 signaling promotes the self-renewal, invasion and tumor growth of glioma initiating cells via AKT/mTOR pathway activity medicated by CXCL12/CXCR4 axis
Paper: Notch1 signaling pathway promotes invasion, self-renewal and growth of glioma initiating cells via modulating chemokine system CXCL12/CXCR4. Li Yi, et al. J Exp Clin Cancer Res. 2019;38:339. PMC6683584, F8
Pathway figure: The mechanism of Notch1 signaling and CXCL12/CXCR4 axis in GICs self-renewal, invasion and tumor growth
